EC 1.5.1.30: flavin reductase (NADPH) (BRENDA) (part 2 of 3)

Ki:
- 0.00059 mM for mesobiliverdin XIIIa (pH 7.5, 25°C); Homo sapiens [Cunningham 2000]
- 0.003 mM for Cibacron Marine (substrate FMN, pH 7.5, 37°C); Bacillus subtilis [Deller 2006]
- 0.00338 mM for 7-hydroxycoumarin; Rhodococcus erythropolis [Matsubara 2001]
- 0.0035 mM for NADPH (25°C, enzyme in complex with monooxygenase SsuD, presence of octanesulfonate); Escherichia coli [Gao 2005a]
- 0.0039 mM for NADPH (25°C, single-enzyme assay); Escherichia coli [Gao 2005a]
- 0.0139 mM for NADP+ (25°C, single-enzyme assay); Escherichia coli [Gao 2005a]
- 0.015 mM for Cibacron Marine (substrate NADPH, pH 7.5, 37°C); Bacillus subtilis [Deller 2006]
- 0.076 mM for lumichrome (pH 7.5, 25°C); Homo sapiens [Cunningham 2000]

KM:
- Km-value of both NADPH and FMN gradually decreases at increasing concentrations of oxygen, with 0.000104 and 0.000019 mM as the upper limits for Km of FMN and NADPH, resp.; Vibrio harveyi [Li 2006a]
- enzyme kinetic analysis, overview; Bacillus subtilis [Zenno 1998b]
- substrate and cofactor binding, reaction kinetics; Aliivibrio fischeri, Vibrio harveyi [Lei 2005]
- 0.000016 mM for FMN (25°C, single-enzyme assay); Escherichia coli [Gao 2005a]
- 0.000019 mM for NADPH (presence of 1.05 mM O2); Vibrio harveyi [Li 2006a]
- 0.00007 mM for NADPH (mutant enzyme E99K, in 50 mM phosphate buffer, at pH 7.0, at 23°C); Vibrio harveyi [Jawanda 2008a]
- 0.00013 mM for FMN (25°C, enzyme in complex with monooxygenase SsuD, presence of octanesulfonate); Escherichia coli [Gao 2005a]
- 0.00013 mM for FMN (presence of 1.05 mM O2); Vibrio harveyi [Li 2006a]
- 0.0009 mM for FMN (coupled oxidoreductase-luciferase assay, kcat/Km = 73/(M*min), in 100 mM Na+/K+ phosphate buffer with 100 mM NaCl, pH 7.0, 1 microM Fre oxidoreductase, 10 microM decanal, 10 microM NADPH, 5 microM luciferase); Escherichia coli [Campbell 2009]
- 0.0013 mM for riboflavin (coupled oxidoreductase-luciferase assay, kcat/Km = 1257/(M*min), in 100 mM Na+/K+ phosphate buffer with 100 mM NaCl, pH 7.0, 1 microM Fre oxidoreductase, 10 microM decanal, 10 microM NADPH, 5 microM luciferase, riboflavin is favoured by Fre oxidoreductase but a poor substrate for bacterial luciferase); Escherichia coli [Campbell 2009]
- 0.002 mM for FMN (mutant enzyme E99K, in 50 mM phosphate buffer, at pH 7.0, at 23°C); Vibrio harveyi [Jawanda 2008a]
- 0.002 mM for NADPH (pH and temperature not specified in the publication); Homo sapiens [Yubisui 1987]
- 0.003 mM for NADPH (enzyme reconstituted from apoenzyme and 2-thioFMN); Vibrio harveyi [Liu 1997]
- 0.0036 mM for FAD; Streptomyces viridifaciens [Parry 1997]
- 0.0039 mM for NADPH (pH 7.0, 23°C, recombinant enzyme, with FMN); Bacillus subtilis [Zenno 1998b]
- 0.0047 mM for FMN (pH 7.0, 23°C, recombinant enzyme); Bacillus subtilis [Zenno 1998b]
- 0.005 mM for FMN; Vibrio harveyi [Liu 1997]
- 0.0054 mM for NADPH (25°C, single-enzyme assay); Escherichia coli [Gao 2005a]
- 0.0058 mM for FMN (flavin reductase P R203A); Vibrio harveyi [Wang 2000]
- 0.006 mM for FMN; Entamoeba histolytica [Lo 1980]
- 0.0069 mM for FMN (native flavin reductase P); Vibrio harveyi [Wang 2000]
- 0.007 mM for 2-thioFMN (enzyme reconstituted from apoenzyme and 2-thioFMN); Vibrio harveyi [Liu 1997]
- 0.007 mM for FMN; Vibrio harveyi [Lei 1994]
- 0.008 mM for FMN (native enzyme, at 23°C in 50 mM phosphate buffer, pH 7.0); Vibrio harveyi [Jawanda 2008b]
- 0.0084 mM for FMN; Streptomyces viridifaciens [Parry 1997]
- 0.009 mM for NADPH (wild type enzyme, in 20 mM N-tris[hydroxymethyl]methyl-3-aminopropanesulfonic acid buffer, pH 7.0, at 22°C); Vibrio harveyi [Chung 2012]
- 0.01 mM for FAD; Entamoeba histolytica [Lo 1980]
- 0.01 mM for NADPH (mutant enzyme R225A, in 20 mM N-tris[hydroxymethyl]methyl-3-aminopropanesulfonic acid buffer, pH 7.0, at 22°C); Vibrio harveyi [Chung 2012]
- 0.0108 mM for FMN; Rhodococcus erythropolis [Matsubara 2001]
- 0.0109 mM for NADPH (with FMN, pH 7.5, 30°C, recombinant enzyme); Corynebacterium crenatum [Man 2016]
- 0.011 mM for NADPH; Vibrio harveyi [Liu 1997]
- 0.011 mM for riboflavin; Streptomyces viridifaciens [Parry 1997]
- 0.016 mM for NADPH (mutant enzyme R133A, in 20 mM N-tris[hydroxymethyl]methyl-3-aminopropanesulfonic acid buffer, pH 7.0, at 22°C); Vibrio harveyi [Chung 2012]
- 0.0184 mM for NADPH (with FAD, pH 7.5, 30°C, recombinant enzyme); Corynebacterium crenatum [Man 2016]
- 0.02 mM for FMN (pH 7.5, 37°C); Bacillus subtilis [Deller 2006]
- 0.02 mM for NADPH; Vibrio harveyi [Lei 1994]
- 0.02 mM for NADPH (native enzyme, at 23°C in 50 mM phosphate buffer, pH 7.0); Vibrio harveyi [Jawanda 2008b]
- 0.021 mM for FMN (recombinant fusion protein, pH 7.0, 23°C); Vibrio harveyi [Low 2003]
- 0.021 mM for NADPH (native flavin reductase P); Vibrio harveyi [Wang 2000]
- 0.025 mM for riboflavin; Vibrio harveyi [Liu 1997]
- 0.032 mM for NADPH (FAD as electron acceptor); Streptomyces viridifaciens [Parry 1997]
- 0.034 mM for NADPH (mutant enzyme N134A, in 20 mM N-tris[hydroxymethyl]methyl-3-aminopropanesulfonic acid buffer, pH 7.0, at 22°C); Vibrio harveyi [Chung 2012]
- 0.04 mM for galactoflavin; Entamoeba histolytica [Lo 1980]
- 0.04 mM for riboflavin; Entamoeba histolytica [Lo 1980]
- 0.048 mM for NADPH (recombinant fusion protein, pH 7.0, 23°C); Vibrio harveyi [Low 2003]
- 0.05 mM for FMN (pH and temperature not specified in the publication); Homo sapiens [Yubisui 1987]
- 0.05 mM for NADPH (at a saturating concentration of FMN); Entamoeba histolytica [Lo 1980]
- 0.052 mM for FMN (pH 7.5, 25°C); Homo sapiens [Cunningham 2000]
- 0.053 mM for oxidized riboflavin (pH 7.5, 25°C); Homo sapiens [Cunningham 2000]
- 0.072 mM for FMN (enzyme fused to luciferase, at 23°C in 50 mM phosphate buffer, pH 7.0); Vibrio harveyi [Jawanda 2008b]
- 0.125 mM for FAD (pH 7.5, 25°C); Homo sapiens [Cunningham 2000]
- 0.208 mM for NADH; Rhodococcus erythropolis [Matsubara 2001]
- 0.236 mM for FAD (pH and temperature not specified in the publication); Microcebus murinus [Duff 2020]
- 0.31 mM for NADPH (enzyme fused to luciferase, at 23°C in 50 mM phosphate buffer, pH 7.0); Vibrio harveyi [Jawanda 2008b]
- 0.5 mM for NADH (in the presence of FMN); Cereibacter sphaeroides [Liu 2007]
- 0.55 mM for NADPH (pH 7.5, 37°C); Bacillus subtilis [Deller 2006]
- 0.65 mM for NADH (pH 7.5, 37°C); Bacillus subtilis [Deller 2006]
- 0.71 mM for NADPH (flavin reductase P R203A); Vibrio harveyi [Wang 2000]
- 14.2 mM for FMN (in the presence of NADPH); Cereibacter sphaeroides [Liu 2007]

kcat:
- coenzyme clamps formed by arginine side chains at two co-evolving positions within the active site serve to slow coenzyme release (Positions 14 and 78). Coenzyme release is further slowed by the weaker binding substrate, resulting in relatively slow turnover numbers; Homo sapiens, Microcebus murinus [Duff 2020]
- 0.0282 s-1 for NADPH (with FMN, pH 7.5, 30°C, recombinant enzyme); Corynebacterium crenatum [Man 2016]
- 0.036 s-1 for NADPH (with FAD, pH 7.5, 30°C, recombinant enzyme); Corynebacterium crenatum [Man 2016]
- 0.061 s-1 for FAD (pH and temperature not specified in the publication); Microcebus murinus [Duff 2020]
- 0.099 s-1 for FMN (pH 7.5, 25°C); Homo sapiens [Cunningham 2000]
- 0.3 s-1 for FAD (pH 7.5, 25°C); Homo sapiens [Cunningham 2000]
- 0.3 s-1 for oxidized riboflavin (pH 7.5, 25°C); Homo sapiens [Cunningham 2000]
- 0.7 s-1 for Cibacron Marine (pH 7.5, 37°C); Bacillus subtilis [Deller 2006]
- 1.7 s-1 for FMN (25°C, enzyme in complex with monooxygenase SsuD, presence of octanesulfonate); Escherichia coli [Gao 2005a]
- 1.9 s-1 for FMN (25°C, single-enzyme assay); Escherichia coli [Gao 2005a]
- 11.7 s-1 for FMN (enzyme fused to luciferase, at 23°C in 50 mM phosphate buffer, pH 7.0); Vibrio harveyi [Jawanda 2008b]
- 19.2 s-1 for NADPH (mutant enzyme R225A, in 20 mM N-tris[hydroxymethyl]methyl-3-aminopropanesulfonic acid buffer, pH 7.0, at 22°C); Vibrio harveyi [Chung 2012]
- 23.8 s-1 for NADPH (wild type enzyme, in 20 mM N-tris[hydroxymethyl]methyl-3-aminopropanesulfonic acid buffer, pH 7.0, at 22°C); Vibrio harveyi [Chung 2012]
- 36 s-1 for FMN; Vibrio harveyi [Lei 1994]
- 37.5 s-1 for FMN (native enzyme, at 23°C in 50 mM phosphate buffer, pH 7.0); Vibrio harveyi [Jawanda 2008b]
- 45 s-1 for FMN; Streptomyces viridifaciens [Parry 1997]
- 5.2 s-1 for NADPH (mutant enzyme N134A, in 20 mM N-tris[hydroxymethyl]methyl-3-aminopropanesulfonic acid buffer, pH 7.0, at 22°C); Vibrio harveyi [Chung 2012]
- 51 s-1 for FAD; Streptomyces viridifaciens [Parry 1997]
- 53.8 s-1 for NADPH (flavin reductase P R203A); Vibrio harveyi [Wang 2000]
- 54.38 s-1 for FMN (in the presence of NADPH); Cereibacter sphaeroides [Liu 2007]
- 6.7 s-1 for riboflavin; Streptomyces viridifaciens [Parry 1997]
- 60 s-1 for FMN (pH 7.5, 37°C); Bacillus subtilis [Deller 2006]
- 62 s-1 for NADPH; Streptomyces viridifaciens [Parry 1997]
- 69.5 s-1 for NADPH (native flavin reductase P); Vibrio harveyi [Wang 2000]
- 70 s-1 for NADPH (pH 7.5, 37°C); Bacillus subtilis [Deller 2006]
- 9.2 s-1 for NADPH (mutant enzyme R133A, in 20 mM N-tris[hydroxymethyl]methyl-3-aminopropanesulfonic acid buffer, pH 7.0, at 22°C); Vibrio harveyi [Chung 2012]

kcat/KM:
- 0.0012 mM-1 s-1 for FMN (coupled oxidoreductase-luciferase assay, in 100 mM Na+/K+ phosphate buffer with 100 mM NaCl, pH 7.0, 1 microM Fre oxidoreductase, 10 microM decanal, 10 microM NADPH, 5 microM luciferase); Escherichia coli [Campbell 2009]
- 0.021 mM-1 s-1 for riboflavin (coupled oxidoreductase-luciferase assay, in 100 mM Na+/K+ phosphate buffer with 100 mM NaCl, pH 7.0, 1 microM Fre oxidoreductase, 10 microM decanal, 10 microM NADPH, 5 microM luciferase, riboflavin is favoured by Fre oxidoreductase but a poor substrate for bacterial luciferase); Escherichia coli [Campbell 2009]
- 1.9 mM-1 s-1 for FMN (pH 7.5, 25°C); Homo sapiens [Cunningham 2000]
- 1.96 mM-1 s-1 for NADPH (with FAD, pH 7.5, 30°C, recombinant enzyme); Corynebacterium crenatum [Man 2016]
- 12 mM-1 s-1 for NADPH (mutant enzyme R15A, in 20 mM N-tris[hydroxymethyl]methyl-3-aminopropanesulfonic acid buffer, pH 7.0, at 22°C); Vibrio harveyi [Chung 2012]
- 150 mM-1 s-1 for NADPH (mutant enzyme N134A, in 20 mM N-tris[hydroxymethyl]methyl-3-aminopropanesulfonic acid buffer, pH 7.0, at 22°C); Vibrio harveyi [Chung 2012]
- 2.4 mM-1 s-1 for FAD (pH 7.5, 25°C); Homo sapiens [Cunningham 2000]
- 2.59 mM-1 s-1 for NADPH (with FMN, pH 7.5, 30°C, recombinant enzyme); Corynebacterium crenatum [Man 2016]
- 2000 mM-1 s-1 for NADPH (mutant enzyme R225A, in 20 mM N-tris[hydroxymethyl]methyl-3-aminopropanesulfonic acid buffer, pH 7.0, at 22°C); Vibrio harveyi [Chung 2012]
- 25 mM-1 s-1 for NADPH (mutant enzyme K167A, in 20 mM N-tris[hydroxymethyl]methyl-3-aminopropanesulfonic acid buffer, pH 7.0, at 22°C); Vibrio harveyi [Chung 2012]
- 2670 mM-1 s-1 for NADPH (wild type enzyme, in 20 mM N-tris[hydroxymethyl]methyl-3-aminopropanesulfonic acid buffer, pH 7.0, at 22°C); Vibrio harveyi [Chung 2012]
- 5.6 mM-1 s-1 for oxidized riboflavin (pH 7.5, 25°C); Homo sapiens [Cunningham 2000]
- 570 mM-1 s-1 for NADPH (mutant enzyme R133A, in 20 mM N-tris[hydroxymethyl]methyl-3-aminopropanesulfonic acid buffer, pH 7.0, at 22°C); Vibrio harveyi [Chung 2012]

Specific activity:
- 0.37 µmol/min/mg (pH 7.0, 25°C); Homo sapiens [Yubisui 1979]
- 107 µmol/min/mg; Streptomyces viridifaciens [Parry 1997]
- 122 µmol/min/mg; Rhodococcus erythropolis [Matsubara 2001]
- 133 µmol/min/mg (flavin reductase from recombinant Escherichia coli); Rhodococcus erythropolis [Matsubara 2001]
- 141 µmol/min/mg (without N-terminal His-tag); Streptomyces viridifaciens [Parry 1997]
- 22 µmol/min/mg; Entamoeba histolytica [Lo 1980]
- 42.1 µmol/min/mg (FMN reduction with NADH, pH 6.0, 50°C); Bacillus subtilis [Takahashi 2009]
- 52.5 µmol/min/mg (purified recombinant untagged enzyme, pH 7.0, 23°C); Bacillus subtilis [Zenno 1998b]
- 85.5 µmol/min/mg (FMN reduction with NADPH, pH 6.0, 50°C); Bacillus subtilis [Takahashi 2009]
- 88 µmol/min/mg; Vibrio harveyi [Lei 1994]

Function:
- enzyme structure modelling and structure comparisons. The difference in affinity to flavins could be partly attributed to the absence of the Arg46 in the structure of LuxG. This residue forms a conserved Arg46-Pro47-Phe48-Ser49 segment characteristic to all Fre oxidoreductases as well as to the members of FNR family, but not to LuxG oxidoreductases; Vibrio harveyi, Photorhabdus luminescens [Deeva 2019]
- evolution (a position 15 A away from the active site within human biliverdin reductase B (T164) is inherently dynamic and can be mutated to control global micro-millisecond motions and function. By comparing the inherent dynamics through nuclear magnetic resonance (NMR) relaxation approaches of evolutionarily distinct biliverdin reductase B homologues and by applying Relaxation And Single Site Multiple Mutations (RASSMM) approach that monitors both the functional and dynamic effects of multiple mutations to the single T164 site, it is discovered that the most dramatic mutagenic effects coincide with evolutionary changes and these modulate coenzyme binding); Homo sapiens [Redzic 2021]
- evolution (analysis of evolutionary or molecular mechanism of divergence of the nitroreductase/flavin reductase family, overview. The enzyme is similar to NfsA from Escherichia coli, overview); Bacillus subtilis [Zenno 1998b]
- evolution (in many luminous species (i.e. Aliivibrio fischeri, Photorhabdus luminescens, and others) not only LuxG, but also Fre-like oxidoreductases are found. Probably, they are not involved in the regulation of bioluminescence in vivo except for in Photorhabdus species which lack luxG gene and apparently compensate oxidoreductase activity by Fre. Phylogenetic analysis, sequence comparisons, and reconstruction of phylogenetic tree. The enzyme belongs to the FNR superfamily. The determined specific residues can play a significant role in the division of oxidoreductases into Fre and LuxG subfamily and the mechanisms of their functioning); Vibrio harveyi [Deeva 2019]
- evolution (in many luminous species (ie, Aliivibrio fischeri, Photorhabdus luminescens, and others) not only LuxG, but also Fre-like oxidoreductases are found. Probably, they are not involved in the regulation of bioluminescence in vivo except for in Photorhabdus species which lack luxG gene and apparently compensate oxidoreductase activity by Fre. Phylogenetic analysis, sequence comparisons, and reconstruction of phylogenetic tree. The enzyme belongs to the FNR superfamily. The determined specific residues can play a significant role in the division of oxidoreductases into Fre and LuxG subfamily and the mechanisms of their functioning); Vibrio harveyi, Photorhabdus luminescens [Deeva 2019]
- evolution (most BLVRB enzymes have an arginine at either residue 14 or residue 78 (human numbering), although a subset maintain an arginine at both sites. In primates, the two substitutions are made on the same branch separating the common ancestor of the Simiiformes (apes, new and old-world monkeys) with the common ancestor of the Haplorhini (i.e., after the split from the common ancestor with the tarsier). This suggests possible adaptive coevolution at these two sites and adjusting the location of this arginine may serve to fine-tune coenzyme binding in BLVRB enzymes); Homo sapiens [Paukovich 2018]
- evolution (the flavin reductase DNA sequence of the TIGR4 strain is compared to 29 completely sequenced genomes of Streptococcus pneumoniae. All 29 genomes contain a highly similar locus to SP_RS 02775); Streptococcus pneumoniae [Morozov 2018]
- evolution (the study elucidates the role of the evolutionarily changing biliverdin reductase (BBLVRB) active site that serves to modulate coenzyme release and shows that coenzyme release is coupled to substrate turnover); Homo sapiens, Microcebus murinus [Duff 2020]
- malfunction (a flaR mutant is highly susceptible to H2O2 compared to its wild-type and complemented strains, suggesting a role for FlaR in pneumococcal oxidative stress resistance. The flaR mutant demonstrates significantly decreased mice mortality following intraperitoneal infection. A lack of FlaR does not affect the extent of phagocytosis by primary mouse peritoneal macrophages but reduces adhesion to A549 cells compared to wild-type and complemented strains); Streptococcus pneumoniae [Morozov 2018]
- metabolism (CysJ functions as a specific partner of the YcbX molybdoenzyme and provides the reducing equivalents needed for the detoxification reaction at the YcbX molybdocenter); Escherichia coli [Kozmin 2010]
- metabolism (Trichomonas vaginalis has two different enzymatic pathways to remove intracellular oxygen, i.e. NADH oxidase, which is inhibited by metronidazole, and flavin reductase); Trichomonas vaginalis [Leitsch 2014]
- metabolism (heme degradation enzyme biliverdin IXbeta reductase is required for stem cell glutamine metabolism); Homo sapiens [Li 2018]
- metabolism (in many luminous species (i.e. Aliivibrio fischeri, Photorhabdus luminescens, and others) not only LuxG, but also Fre-like oxidoreductases are found. LuxG enzymes are able to reduce FMN, FAD, and riboflavin with comparable efficiency, whereas for Fre oxidoreductases FAD is a preferred substrate); Vibrio harveyi [Deeva 2019]
- metabolism (in many luminous species (ie, Aliivibrio fischeri, Photorhabdus luminescens, and others) not only LuxG, but also Fre-like oxidoreductases are found. LuxG enzymes are able to reduce FMN, FAD, and riboflavin with comparable efficiency, whereas for Fre oxidoreductases FAD is a preferred substrate); Vibrio harveyi, Photorhabdus luminescens [Deeva 2019]
- metabolism (the flavin reductase couples with dibenzothiophene and dibenzothiophene sulfone monooxygenase in the thermophilic dibenzothiophene (DBT)-desulfurizing bacterium, the flavin reductase exhibits flavin reductase and nitroreductase activities); Bacillus subtilis [Takahashi 2009]
- physiological function (CysJ is involved in 6-N-hydroxylaminopurine resistance); Escherichia coli [Kozmin 2010]
- physiological function (flavin reductase contributes to pneumococcal virulence by protecting from oxidative stress and mediating adhesion and elicits protection against pneumococcal challenge, role for FlaR in pneumococcal oxidative stress resistance. FlaR involvement in virulence i.e. adhesion to host cells, mechanism, overview); Streptococcus pneumoniae [Morozov 2018]
- physiological function (provides reducing equivalents required to drive the luciferase genes in Escherichia coli but is not coupled to luciferase); Escherichia coli [Campbell 2009]
- physiological function (regarding all flavin reductase enzymes in Trichomonas vaginalis, FR1 is responsible for the flavin reductase activity. Hydrogen peroxide is the main if not the single product of FR1. FR1 displays a 10 to 20fold higher affinity to FMN than enzymes FR5 and FR6. Also the affinity of FR1 to FAD is at least 10fold higher than observed with FR5 and FR6 but the Vmax is considerably lower (roughly 33% of the Vmax for FMN). In contrast, FR5 and FR6 display higher affinity for riboflavin than FR1, which is inhibited by riboflavin); Trichomonas vaginalis [Leitsch 2014]
- physiological function (the enzyme is a critical players in cellular redox regulation); Homo sapiens [Redzic 2021]

Localisation:
- cell surface; Streptococcus pneumoniae [Morozov 2018]
- cell wall; Streptococcus pneumoniae [Morozov 2018]
- cytoplasm; Streptococcus pneumoniae [Morozov 2018]
- nucleus (perinuclear); Homo sapiens [Kwasnicka 2003]

Source tissue:
- analysis of enzyme FR1 expression in metronidazole-susceptible isolates C1, G3, JH31A and Tv2: the highly metronidazole-resistant cell line of strain C1, C1res, and the clinical isolate B7268 lack detectable FRs. The residual FR activity found in CDC085 and LA1 likely results from alternative FRs that are highly expressed; Trichomonas vaginalis [Leitsch 2014]
- genes fre-1 and dcs-1 are coordinately expressed through worm development; Caenorhabditis elegans [Kwasnicka 2003]
- cardiac muscle; Oryctolagus cuniculus [Mack 1995]
- culture condition:CD34+ cell; Homo sapiens [Li 2018]
- erythrocyte; Homo sapiens, Bos taurus [Yubisui 1979, Chikuba 1994, Yubisui 1987, Shalloe 1996, Paukovich 2018]
- fetus (the enzyme is predominant during fetal development but sometimes detectable through adulthood); Homo sapiens [Mancuso 2021]
- heart (whole hearts); Oryctolagus cuniculus [Mack 1995]
- HEK-293 cell; Homo sapiens [Kwasnicka 2003]
- kidney; Oryctolagus cuniculus [Mack 1995]
- kidney cell line (COS cell); Homo sapiens [Kwasnicka 2003]
- liver; Oryctolagus cuniculus [Mack 1995]
- lung; Oryctolagus cuniculus [Mack 1995]
- myocyte; Oryctolagus cuniculus [Mack 1995]
- umbilical cord (CD34+ hematopoietic cell); Homo sapiens [Li 2018]

Variants:
- Fre oxidoreductase deletion strain shows 99% reduced bioluminescence in coupled assay with luciferase; Escherichia coli [Campbell 2009]
- generation of a WU2DELTAflaRkan null mutant strain; Streptococcus pneumoniae [Morozov 2018]
- improvement of the intracellular environment for enhancing L-arginine production of Corynebacterium glutamicum by inactivation of H2O2-forming flavin reductases and optimization of ATP supply. Construction of mutants of gene frd2, strain 5-5(frd2) and deletion strains 5-5DELTAfrd2 and 5-5DELTAfrd12. The extracellular H2O2 concentrations of mutant 5-5DELTAfrd12 are lower than that of the wild-type strain SYPA5-5, and the extracellular H2O2 concentrations of mutant 5-5(frd2) is increased compared to the wild-type. Flavin reductase activities in frd1 and frd2 overexpression and deletion strains with NADH and FAD, overview; Corynebacterium crenatum [Man 2016]
- E99K (the mutation destabilizes the dimer and has an enhanced subunit dissociation as evident from a 44fold higher Kd for the monomer-dimer equilibrium); Vibrio harveyi [Jawanda 2008a]
- K167A (the mutant has apparently greatly increased Km and reduced kcat/Km for NADPH); Vibrio harveyi [Chung 2012]
- L114M/L165M (mutant created to obtain selenomethionine-containing enzyme for crystallization. Activity of mutant is similar to wild-type, circular dichroism spectra identical to wiil-type); Escherichia coli [Gao 2005b]
- N134A (the mutant shows increased Km and reduced kcat/Km for NADPH); Vibrio harveyi [Chung 2012]
- Q14R (mutation at active site arginine residue increases coenzyme affinity); Homo sapiens [Duff 2020]
- Q14R/R78G (double mutation within the enzyme exhibits a binding affinity that is close to the average between these two individual mutations); Homo sapiens [Duff 2020]
- R133A (the mutant shows increased Km and reduced kcat/Km for NADPH); Vibrio harveyi [Chung 2012]
- R15A (the mutant has apparently greatly increased Km and reduced kcat/Km for NADPH); Vibrio harveyi [Chung 2012]
- R203A (decrease of NADPH binding potential, critical role of Arg203 in the specific recognition and binding of NADPH); Vibrio harveyi [Wang 2000]
- R203A (site-directed mutagenesis, no reversibility of the reduction of FMN, the half-reaction); Vibrio harveyi [Lei 2005]
- R225A (the mutant shows about wild type activity); Vibrio harveyi [Chung 2012]
- R78A (mutation leads to both an increase in active site micro-millisecond motions and an increase in the microscopic rate constants of coenzyme binding); Homo sapiens [Paukovich 2018]
- R78R (mutation at active site arginine residue weakens affinity slightly); Homo sapiens [Duff 2020]

Subunits:
- x * 21500, SDS-PAGE; Homo sapiens [Yubisui 1979]
- x * 22000, SDS-PAGE; Homo sapiens [Yubisui 1987]
- x * 53783, recombinant fusion protein, sequence calculation; Vibrio harveyi [Low 2003]
- dimer; Aliivibrio fischeri, Vibrio harveyi [Lei 2005]
- dimer (2 * 21000, recombinant HAT-tagged enzyme, SDS-PAGE, 2 * 17200, about, sequence calculation); Streptococcus pneumoniae [Morozov 2018]
- dimer (2 * 26300); Vibrio harveyi [Jawanda 2008a]
- dimer (2 * 26300, gel filtration); Vibrio harveyi [Jawanda 2008b]
- dimer (dimerization of native enzyme and apoenzyme, equilibrium ultracentrifugation); Vibrio harveyi [Liu 1997]
- homodimer; Streptomyces viridifaciens [Parry 1997]
- homodimer (2 * 20000); Bacillus subtilis [Takahashi 2009]
- homodimer (2 * 24600, X-ray crystallography); Aliivibrio fischeri [Tu 2008]
- homodimer (2 * 26300, X-ray crystallography); Vibrio harveyi [Tu 2008]
- homodimer (2 * 28320, sequence calculation, 2 * 28000, recombinant untagged enzyme, SDS-PAGE); Bacillus subtilis [Zenno 1998b]
- homodimer (FMN binding pocket, crystallization, X-ray); Vibrio harveyi [Tanner 1996]
- homotetramer (4 * 22000, SDS-PAGE); Rhodococcus erythropolis [Matsubara 2001]
- monomer (1 * 26000); Escherichia coli [Campbell 2009]
- monomer (1 * 28000, wild type and cloned, SDS-PAGE); Vibrio harveyi [Lei 1994]
- monomer (1 * 38000-40000, SDS-PAGE); Entamoeba histolytica [Lo 1980]
- monomer (in solution FRPVh undergoes a monomer-dimer equilibrium); Aliivibrio fischeri, Vibrio harveyi [Tu 2008]
- tetramer (4 * 21000, SDS-PAGE); Bacillus subtilis [Deller 2006]
- tetramer (4 * 28400, dynamic light scattering, ArsH in solution at room temperature does exist predominantly in the tetrameric form); Shigella flexneri [Vorontsov 2007]
- tetramer (dimer of dimer, X-ray crystallography); Shigella flexneri [Vorontsov 2007]
- x * 28000, SDS-PAGE; Bacillus subtilis [Zenno 1998a]

References:
[Yubisui 1979] Yubisui, T.; Matsuki, T.; Takeshita, M.; Yoneyama, Y. Characterization of the purified NADPH-flavin reductase of human erythrocytes (1979), J. Biochem., 85, 719-728.
[Lo 1980] Lo, H.S.; Reeves, R.E. Purification and properties of NADPH: flavin oxidoreductase from Entamoeba histolytica (1980), Mol. Biochem. Parasitol., 2, 23-30.
[Lei 1994] Lei, B.; Liu, M.; Huang, S.; Tu, S.C. Vibrio harveyi NADPH-flavin oxidoreductase: cloning, sequencing and overexpression of the gene and purification and characterization of the cloned enzyme (1994), J. Bacteriol., 176, 3552-3558.
[Mack 1995] Mack, C.P.; Hultquist, D.E.; Shlafer, M. Myocardial flavin reductase and riboflavin: a potential role in decreasing reoxygenation injury (1995), Biochem. Biophys. Res. Commun., 212, 35-40.
[Tanner 1996] Tanner, J.J.; Lei, B.; Tu, S.C.; Krause, K.L. Flavin reductase P: structure of a dimeric enzyme that reduces flavin (1996), Biochemistry, 35, 13531-13539.
[Liu 1997] Liu, M.; Lei, B.; Ding, Q.; Lee, J.C.; Tu, S.C. Vibrio harveyi NADPH:FMN oxidoreductase: preparation and characterization of the apoenzyme and monomer-dimer equilibrium (1997), Arch. Biochem. Biophys., 337, 89-95.
[Parry 1997] Parry, R.J.; Li, W. An NADPH:FAD oxidoreductase from the valanimycin producer, Streptomyces viridifaciens. Cloning analysis, and overexpression (1997), J. Biol. Chem., 272, 23303-23311.
[Zenno 1998a] Zenno, S.; Kobori, T.; Tanokura, M.; Saigo, K. Purification and characterization of NfrA1, a Bacillus subtilis nitro/flavin reductase capable of interacting with the bacterial luciferase (1998), Biosci. Biotechnol. Biochem., 62, 1978-1987.
[Wang 2000] Wang, H.; Lei, B.; Tu, S.C. Vibrio harveyi NADPH-FMN oxidoreductase Arg203 as a critical residue for NADPH recognition and binding (2000), Biochemistry, 39, 7813-7819.
[Matsubara 2001] Matsubara, T.; Ohshiro, T.; Nishina, Y.; Izumi, Y. Purification, characterization, and overexpression of flavin reductase involved in dibenzothiophene desulfurization by Rhodococcus erythropolis D-1 (2001), Appl. Environ. Microbiol., 67, 1179-1184.
[Gao 2005a] Gao, B.; Ellis, H.R. Altered mechanism of the alkanesulfonate FMN reductase with the monooxygenase enzyme (2005), Biochem. Biophys. Res. Commun., 331, 1137-1145.
[Lei 2005] Lei, B.; Wang, H.; Yu, Y.; Tu, S.C. Redox potential and equilibria in the reductive half-reaction of Vibrio harveyi NADPH-FMN oxidoreductase (2005), Biochemistry, 44, 261-267.
[Kwasnicka 2003] Kwasnicka, D.A.; Krakowiak, A.; Thacker, C.; Brenner, C.; Vincent, S.R. Coordinate expression of NADPH-dependent flavin reductase, Fre-1, and Hint-related 7meGMP-directed hydrolase, DCS-1 (2003), J. Biol. Chem., 278, 39051-39058.
[Low 2003] Low, J.C.; Tu, S.C. Energy transfer evidence for in vitro and in vivo complexes of Vibrio harveyi flavin reductase P and luciferase (2003), Photochem. Photobiol., 77, 446-452.
[Gao 2005b] Gao, B.; Bertrand, A.; Boles, W.H.; Ellis, H.R.; Mallett, T.C. Crystallization and preliminary X-ray crystallographic studies of the alkanesulfonate FMN reductase from Escherichia coli (2005), Acta Crystallogr. Sect. F, F61, 837-840.
[Li 2006a] Li, X.; Tu, S.C. Activity coupling of Vibrio harveyi luciferase and flavin reductase (FRP): oxygen as a probe (2006), Arch. Biochem. Biophys., 454, 26-31.
[Deller 2006] Deller, S.; Sollner, S.; Trenker-El-Toukhy, R.; Jelesarov, I.; Guebitz, G.M.; Macheroux, P. Characterization of a thermostable NADPH:FMN oxidoreductase from the mesophilic bacterium Bacillus subtilis (2006), Biochemistry, 45, 7083-7091.
[Liu 2007] Liu, G.; Zhou, J.; Lv, H.; Xiang, X.; Wang, J.; Zhou, M.; Qv, Y. Azoreductase from Rhodobacter sphaeroides AS1.1737 is a flavodoxin that also functions as nitroreductase and flavin mononucleotide reductase (2007), Appl. Microbiol. Biotechnol., 76, 1271-1279.
[Jawanda 2008a] Jawanda, N.; Ebalunode, J.; Gribenko, A.; Briggs, J.; Lee, J.C.; Tu, S.C. A single-residue mutation destabilizes Vibrio harveyi flavin reductase FRP dimer (2008), Arch. Biochem. Biophys., 472, 51-57.
[Jawanda 2008b] Jawanda, N.; Ahmed, K.; Tu, S.C. Vibrio harveyi flavin reductase-luciferase fusion protein mimics a single-component bifunctional monooxygenase (2008), Biochemistry, 47, 368-377.
[Tu 2008] Tu, S.C. Activity coupling and complex formation between bacterial luciferase and flavin reductases (2008), Photochem. Photobiol. Sci., 7, 183-188.
[Vorontsov 2007] Vorontsov, I.I.; Minasov, G.; Brunzelle, J.S.; Shuvalova, L.; Kiryukhina, O.; Collart, F.R.; Anderson, W.F. Crystal structure of an apo form of Shigella flexneri ArsH protein with an NADPH-dependent FMN reductase activity (2007), Protein Sci., 16, 2483-2490.
[Campbell 2009] Campbell, Z.T.; Baldwin, T.O. Fre Is the Major Flavin Reductase Supporting Bioluminescence from Vibrio harveyi Luciferase in Escherichia coli (2009), J. Biol. Chem., 284, 8322-8328.
[Takahashi 2009] Takahashi, S.; Furuya, T.; Ishii, Y.; Kino, K.; Kirimura, K. Characterization of a flavin reductase from a thermophilic dibenzothiophene-desulfurizing bacterium, Bacillus subtilis WU-S2B (2009), J. Biosci. Bioeng., 107, 38-41.
[Chikuba 1994] Chikuba, K.; Yubisui, T.; Shirabe, K.; Takeshita, M. Cloning and nucleotide sequence of a cDNA of the human erythrocyte NADPH-flavin reductase (1994), Biochem. Biophys. Res. Commun., 198, 1170-1176.
[Yubisui 1987] Yubisui, T.; Tamura, M.; Takeshita, M. Characterization of a second form of NADPH-flavin reductase purified from human erythrocytes (1987), Biochem. Int., 15, 1-8.
[Shalloe 1996] Shalloe, F.; Elliott, G.; Ennis, O.; Mantle, T.J. Evidence that biliverdin-IX beta reductase and flavin reductase are identical (1996), Biochem. J., 316, 385-387.
[Cunningham 2000] Cunningham, O.; Gore, M.G.; Mantle, T.J. Initial-rate kinetics of the flavin reductase reaction catalysed by human biliverdin-IXbeta reductase (BVR-B) (2000), Biochem. J., 345, 393-399.
[Chung 2012] Chung, H.W.; Tu, S.C. Structure-function relationship of Vibrio harveyi NADPH-flavin oxidoreductase FRP: essential residues Lys167 and Arg15 for NADPH binding (2012), Biochemistry, 51, 4880-4887.
[Kozmin 2010] Kozmin, S.G.; Wang, J.; Schaaper, R.M. Role for CysJ flavin reductase in molybdenum cofactor-dependent resistance of Escherichia coli to 6-N-hydroxylaminopurine (2010), J. Bacteriol., 192, 2026-2033.
[Zenno 1998b] Zenno, S.; Kobori, T.; Tanokura, M.; Saigo, K. Purification and characetrizatio of NfrA1, a Bacillus subtilis nitro/flavin reductase capable of interacting with the bacterial luciferase (1998), Biosci. Biotechnol. Biochem., 62, 1978-1987 .
[Man 2016] Man, Z.; Rao, Z.; Xu, M.; Guo, J.; Yang, T.; Zhang, X.; Xu, Z. Improvement of the intracellular environment for enhancing L-arginine production of Corynebacterium glutamicum by inactivation of H2O2-forming flavin reductases and optimization of ATP supply (2016), Metab. Eng., 38, 310-321 .
[Leitsch 2014] Leitsch, D.; Janssen, B.; Kolarich, D.; Johnson, P.; Duchene, M. Trichomonas vaginalis flavin reductase 1 and its role in metronidazole resistance (2014), Mol. Microbiol., 91, 198-208 .
[Mancuso 2021] Mancuso, C. Biliverdin reductase as a target in drug research and development Facts and hypotheses (2021), Free Radic. Biol. Med., 172, 521-529 .
[Li 2018] Li, Z.; Nesbitt, N.M.; Malone, L.E.; Gnatenko, D.V.; Wu, S.; Wang, D.; Zhu, W.; Girnun, G.D.; Bahou, W.F. Heme degradation enzyme biliverdin IXbeta reductase is required for stem cell glutamine metabolism (2018), Biochem. J., 475, 1211-1223 .
[Redzic 2021] Redzic, J.S.; Duff, M.R.; Blue, A.; Pitts, T.M.; Agarwal, P.; Eisenmesser, E.Z. Modulating enzyme function via dynamic allostery within biliverdin reductase B (2021), Front. Mol. Biosci., 8, 691208 .
[Duff 2020] Duff, M.R.; Redzic, J.S.; Ryan, L.P.; Paukovich, N.; Zhao, R.; Nix, J.C.; Pitts, T.M.; Agarwal, P.; Eisenmesser, E.Z. Structure, dynamics and function of the evolutionarily changing biliverdin reductase B family (2020), J. Biochem., 168, 191-202 .
[Paukovich 2018] Paukovich, N.; Xue, M.; Elder, J.R.; Redzic, J.S.; Blue, A.; Pike, H.; Miller, B.G.; Pitts, T.M.; Pollock, D.D.; Hansen, K.; DAlessandro, A.; Eisenmesser, E.Z. Biliverdin reductase B dynamics are coupled to coenzyme binding (2018), J. Mol. Biol., 430, 3234-3250 .
[Deeva 2019] Deeva, A.; Zykova, E.; Nemtseva, E.; Kratasyuk, V. Functional divergence between evolutionary-related LuxG and Fre oxidoreductases of luminous bacteria (2019), Proteins, 87, 723-729 .
[Morozov 2018] Morozov, G.; Porat, N.; Kushnir, T.; Najmuldeen, H.; Adawi, A.; Chalifa-Caspi, V.; Benisty, R.; Ohayon, A.; Liron, O.; Azriel, S.; Malka, I.; Dotan, S.; Portnoi, M.; Piotrowski, A.; Kafka, D.; Hajaj, B.; Fishilevich, T.; Shagan, M.; Tal, M.; Ellis, R. Flavin reductase contributes to pneumococcal virulence by protecting from oxidative stress and mediating adhesion and elicits protection against pneumococcal challenge (2018), Sci. Rep., 8, 314 .